Proposed mechanism underlying the protective effects of the amygdalin and infliximab combination against hepatic ischemia/reperfusion (I/R) injury
Amygdalin synergizes with the TNF-α monoclonal antibody infliximab to modulate HSP90 and related necro-inflammatory/oxidative stress pathways in a rat model of hepatic I/R. Reem A. Mohamed, et al. Naunyn Schmiedebergs Arch Pharmacol. 2025 Dec 17;399(5). PMC13053369, F7

Proposed mechanism underlying the protective effects of the amygdalin and infliximab combination against hepatic ischemia/reperfusion (I/R) injury. Hepatic I/R triggers excessive tumor necrosis factor (TNF)-α release, which activates TNF receptors and subsequently induces mixed lineage kinase domain-like protein (MLKL) phosphorylation and receptor-interacting protein kinase 1 (RIP1)/receptor-interacting protein kinase 3 (RIP3) signaling, thereby promoting necroptosis and amplifying oxidative stress. Concurrently, TNF-α activates the nuclear factor kappa B (NF-κB) pathway, driving inflammation while suppressing the liver’s antioxidant defenses through inhibition of nuclear factor erythroid 2–related factor 2 (Nrf2). These pathological processes are further exacerbated by increased heat shock protein 90 (Hsp90) activity, contributing to additional oxidative damage. The amygdalin and infliximab combination mitigates I/R-induced injury by inhibiting TNF-α/NF-κB signaling, suppressing Hsp90 and RIP1/RIP3/MLKL-mediated necroptosis, and restoring antioxidant capacity via Nrf2 activation (↓ malondialdehyde (MDA), ↑ superoxide dismutase (SOD)). Collectively, these actions reduce inflammation, oxidative stress, and programmed necrosis, ultimately preserving hepatic integrity

Possible Homo sapiens genes, matched automatically to the figure's text: TNF, MLKL, HSP90AA1, HSP90B1, TRAP1, HSP90AB1, NFKB1, GABPA, NFE2L2, SOD1, SOD2, SOD3
